A KEGG ortholog group

Functional classification
* KEGG Orthology (KO) > Brite Hierarchies > Protein families: signaling and cellular processes > Domain-containing proteins not elsewhere classified
* Domain-containing proteins not elsewhere classified > Other domain-containing proteins > Patched domain-containing proteins

This ortholog is protein dispatched 3.
KEGG ortholog K24683
Symbol: DISP3, PTCHD2

Genes in model organisms
* Homo sapiens (human): DISP3
* Mus musculus (house mouse): Disp3
* Rattus norvegicus (rat): Disp3
* Danio rerio (zebrafish): disp3

References
* Zikova M et al. DISP3, a sterol-sensing domain-containing protein that links thyroid hormone action and cholesterol metabolism. Mol Endocrinol 23:520-8 (2009) doi:10.1210/me.2008-0271
